MNXR182039: quinone reductase

Reaction: NADH + demethylmenaquinone-7 + H(+) = 2-demethylmenaquinol-7 + NAD(+)
Mass and charge balanced.
EC numbers: 1.6.5.2 (NAD(P)H dehydrogenase (quinone))

The same reaction in each source database:
- ModelSEED rxn36799 (quinone reductase; DT-diaphorase; NAD(P)H dehydrogenase; NAD(P)H dehydrogenase (quinone); NAD(P)H menadione reductase; NAD(P)H-quinone dehydrogenase; NAD(P)H-quinone oxidoreductase; NAD(P)H2 dehydrogenase (quinone); NAD(P)H: (quinone-acceptor)oxidoreductase; NAD(P)H: menadione oxidoreductase; NAD(P)H:(quinone-acceptor) oxidoreductase; NAD(P)H:quinone oxidoreductase; NADH-menadione reductase; NQO1; NQOR-RXN.c.metaexp.CPD-12117_CPD-9731_NAD_NADH; QR1; dehydrogenase, reduced nicotinamide adenine dinucleotide (phosphate, quinone); diaphorase; flavoprotein NAD(P)H-quinone reductase; menadione oxidoreductase; menadione reductase; naphthoquinone reductase; p-benzoquinone reductase; phylloquinone reductase; reduced NAD(P)H dehydrogenase; reduced nicotinamide-adenine dinucleotide (phosphate) dehydrogenase; viologen accepting pyridine nucleotide oxidoreductase; vitamin K reductase; vitamin-K reductase): NADH + H+ + DMK-7 = NAD + DMKH2-7
- ModelSEED rxn36875 (quinone reductase; DT-diaphorase; NAD(P)H dehydrogenase; NAD(P)H dehydrogenase (quinone); NAD(P)H menadione reductase; NAD(P)H-quinone dehydrogenase; NAD(P)H-quinone oxidoreductase; NAD(P)H2 dehydrogenase (quinone); NAD(P)H: (quinone-acceptor)oxidoreductase; NAD(P)H: menadione oxidoreductase; NAD(P)H:(quinone-acceptor) oxidoreductase; NAD(P)H:quinone oxidoreductase; NADH-menadione reductase; NQO1; NQOR-RXN.d.metaexp.CPD-12117_CPD-9731_NAD_NADH; QR1; dehydrogenase, reduced nicotinamide adenine dinucleotide (phosphate, quinone); diaphorase; flavoprotein NAD(P)H-quinone reductase; menadione oxidoreductase; menadione reductase; naphthoquinone reductase; p-benzoquinone reductase; phylloquinone reductase; reduced NAD(P)H dehydrogenase; reduced nicotinamide-adenine dinucleotide (phosphate) dehydrogenase; viologen accepting pyridine nucleotide oxidoreductase; vitamin K reductase; vitamin-K reductase): NADH + H+ + DMK-7 = NAD + DMKH2-7
